Unsaturated Fatty Acid Biosynthesis in Methanococcus maripaludis
Subsystem of Richards2016 - Genome-scale metabolic reconstruction of Methanococcus maripaludis (iMR539) (BioModels BIOMD0000001099), a genome-scale metabolic model of Methanococcus maripaludis. It holds 10 reactions and 1 gene.

1. FACOAL150(ISO), EC 6.2.1.3
   H+ + CoA + ATP + fa3 -> PPi + AMP + fa3coa  (cytosol)
   Genes: MMP0566

2. FACOAL160(ISO), EC 6.2.1.3
   H+ + CoA + ATP + fa6 -> PPi + AMP + fa6coa  (cytosol)
   Genes: MMP0566

3. FACOAL170(ISO), EC 6.2.1.3
   H+ + CoA + ATP + fa11 -> PPi + AMP + fa11coa  (cytosol)
   Genes: MMP0566

4. fatty-acid--CoA ligase (octadecanoate), EC 6.2.1.3
   H+ + CoA + ATP + ocdca -> PPi + AMP + strcoa  (cytosol)
   Genes: MMP0566

5. FACOAL140(ISO), EC 6.2.1.3
   H+ + CoA + ATP + fa1 -> PPi + AMP + fa1coa  (cytosol)
   Genes: MMP0566

6. FACOAL150(anteiso), EC 6.2.1.3
   H+ + CoA + ATP + fa4 -> PPi + AMP + fa4coa  (cytosol)
   Genes: MMP0566

7. FACOAL170(anteiso), EC 6.2.1.3
   H+ + CoA + ATP + fa12 -> PPi + AMP + fa12coa  (cytosol)
   Genes: MMP0566

8. fatty-acid--CoA ligase (tetradecanoate), EC 6.2.1.3
   H+ + CoA + ATP + Myristic acid -> PPi + AMP + Myristoyl-CoA  (cytosol)
   Genes: MMP0566

9. fatty-acid--CoA ligase (octadecenoate), EC 6.2.1.3
   H+ + CoA + ATP + octadecenoate -> PPi + AMP + Octadecenoyl-CoA  (cytosol)
   Genes: MMP0566

10. fatty-acid--CoA ligase (hexadecenoate), peroxisomal, EC 6.2.1.3
   H+ + CoA + ATP + hexadecenoate -> PPi + AMP + Hexadecenoyl-CoA  (cytosol)
   Genes: MMP0566